Equation: beta-D-fructose + ATP = beta-D-fructose 1-phosphate + ADP + H(+)
Left side:
- beta-D-fructose [β-D-fructofuranose]: CHEBI:28645; formula C6H12O6, charge 0; SMILES OC[C@H]1O[C@](O)(CO)[C@@H](O)[C@@H]1O
- ATP [ATP(4−)]: CHEBI:30616; formula C10H12N5O13P3, charge -4; SMILES Nc1ncnc2c1ncn2[C@@H]1O[C@H](COP(=O)([O-])OP(=O)([O-])OP(=O)([O-])[O-])[C@@H](O)[C@H]1O
Right side:
- beta-D-fructose 1-phosphate [β-D-fructofuranose 1-phosphate(2−)]: CHEBI:138881; formula C6H11O9P, charge -2; SMILES O=P([O-])([O-])OC[C@@]1(O)O[C@H](CO)[C@@H](O)[C@@H]1O
- ADP [ADP(3−)]: CHEBI:456216; formula C10H12N5O10P2, charge -3; SMILES Nc1ncnc2c1ncn2[C@@H]1O[C@H](COP(=O)([O-])OP(=O)([O-])[O-])[C@@H](O)[C@H]1O
- H(+) [hydron]: CHEBI:15378; formula H, charge 1; SMILES [H+]
Reaction SMILES (left to right): OC[C@H]1O[C@](O)(CO)[C@@H](O)[C@@H]1O.NC1=NC=NC2=C1N=CN2[C@@H]1O[C@H](COP(=O)([O-])OP(=O)([O-])OP(=O)([O-])[O-])[C@@H](O)[C@H]1O>>O=P([O-])([O-])OC[C@@]1(O)O[C@H](CO)[C@@H](O)[C@@H]1O.NC1=NC=NC2=C1N=CN2[C@@H]1O[C@H](COP(=O)([O-])OP(=O)([O-])[O-])[C@@H](O)[C@H]1O.[H+]
Status: approved, chemically balanced.

Enzymes curated in Swiss-Prot (5 proteins, 5 organisms):
- Haloferax volcanii (strain ATCC 29605 / DSM 3757 / JCM 8879 / NBRC 14742 / NCIMB 2012 / VKM B-1768 / DS2) (Halobacterium volcanii): khk (D4GSD6; experimental; PMID:38587824)
- Homo sapiens (Human): KHK (P50053; experimental; PMID:12941785)
- Rattus norvegicus (Rat): Khk (Q02974; physiological direction left-to-right; experimental; PMID:8471037)
- Mus musculus (Mouse): Khk (P97328; by similarity)
- Pongo abelii (Sumatran orangutan) (Pongo pygmaeus abelii): KHK (Q5RD71)

Literature: PMID:193556, PMID:12941785

Enzyme classification: EC 2.7.1.3, ketohexokinase
Gene Ontology function: GO:0004454 ketohexokinase activity
Cross-references: MetaCyc KETOHEXOKINASE-RXN; Reactome R-HSA-70333.8; KEGG R00866
Rhea entry RHEA:18145.
